7,8-dihydroneopterin triphosphate biosynthesis in Salmonella dublin (strain CT_02021853)

Class: Cofactor biosynthesis

Sub-pathway: 7,8-dihydroneopterin triphosphate from GTP
Step 1 of 1: GTP cyclohydrolase 1, gene folE (SeD_A2542), UniProt B5FNJ7, EC 3.5.4.16
  GTP + H2O = 7,8-dihydroneopterin 3'-triphosphate + formate + H(+) [RHEA:17473]
  Evidence for the pathway: by sequence model
